Pathway figure: PI3K/AKT signaling cascades in cancers
Paper: Role of PI3K/AKT pathway in cancer: the framework of malignant behavior. Ningni Jiang, et al. Mol Biol Rep. 2020;47(6):4587-4629. PMC7295848, F1
Candidate Homo sapiens genes, from OCR of the figure and alias matching: PTEN, GC, AN, NDUFA13, AR, MYC, PIK3CA, PC
Candidate Mus musculus genes, from OCR of the figure and alias matching: Pten, mc, Gc, tor, act, Ar, Myc, Pik3ca, pc, Akt2, hl, Os

Caption: Overview of the PI3K/AKT signaling cascades in cancers
